Organelle interfaces by ER‐resident E3s
Order through destruction: how ER‐associated protein degradation contributes to organelle homeostasis. John C Christianson, et al. EMBO J. 2022 Mar 15;41(6):e109845. PMC8922271, F5

(A) Two examples of ER‐resident ubiquitin ligase complexes regulating proteins at the ER‐mitochondria interface. Hrd1‐SEL1L impact abundance of the Sigma receptor (left) while RNF170, bridged by Erlin1/2, ubiquitinates IP3 receptors that regulate calcium ion efflux from the ER to the mitochondria through VDAC (right). (B) Regulation of endosomal positioning relative to the ER through ubiquitination of p62/SQSTM by the ER‐resident E3 RNF26 and E2 UBE2J1 (left). Ubiquitinated p62/SQSTM binds to endosomal proteins (e.g., TOLLIP, EPS15, TAX1BP1) to form a perinuclear endosomal cloud, which can be dispersed by the activity of the USP15 deubiquitinase. RNF26 is also, along with RNF5 and gp78/INSIG1, involved in ubiquitination of the innate immune signaling molecule STING when present in the ER membrane. Together with several interacting cofactors (TMEM43, TMEM33, TMED1, ENDOD1), RNF26 modulates the magnitude of interferon signaling mediated through the cGAS‐STING pathway.

Text mining of the figure suggests these Homo sapiens genes: SEL1L, ERLIN1, ERLIN2, RNF170, UBE2G2, UBE2J1, USP15, ENDOD1, TMEM43, TMED1, TMEM33, TOLLIP, EPS15, TAX1BP1, RNF5, INSIG1
Text mining of the figure suggests these Mus musculus genes: Sel1l, Erlin1, Erlin2, Rnf170, Ube2g2, Ube2j1, Usp15, Endod1, Tmem43, Tmed1, Tmem33, Tollip, Eps15, Tax1bp1, Rnf5, Insig1
